Category: Thyroid Gland Follicular Adenoma
Organism: Homo sapiens
Source: DisGeNet, disease

Members (34):
1. BRAF, BRD4, CCL2, CCND1, CSF2, CXCL10, CXCL8, ENPP2, EPO, EPOR, HIF1A, HPGD, HRAS, IFNA2, IL1B, IL6, KRAS, NCOA4, PDGFA, PPARG, PRDM2, PTGES2, PTGS2, RAP1GAP, RET, RXRA, SLC5A5, TCF7L1, TERT, TNF, TP53, TPM3, TPR, TSHR